Enzyme: 2-dehydro-3-deoxy-phosphogluconate/2-dehydro-3-deoxy-6-phosphogalactonate aldolase
EC 4.1.2.55
Class: Lyases > Carbon-carbon lyases > Aldehyde-lyases
Systematic name: 2-dehydro-3-deoxy-6-phospho-D-gluconate/2-dehydro-3-deoxy-6-phospho-D-galactonate D-glyceraldehyde-3-phosphate-lyase (pyruvate-forming)
Also called: 2-keto-3-deoxygluconate aldolase (ambiguous); KDGA (ambiguous)

[Reaction]
  (1) 2-dehydro-3-deoxy-6-phospho-D-gluconate = pyruvate + D-glyceraldehyde 3-phosphate
  (2) 2-dehydro-3-deoxy-6-phospho-D-galactonate = pyruvate + D-glyceraldehyde 3-phosphate

[Reactions in KEGG]
  2-Dehydro-3-deoxy-6-phospho-D-gluconate <=> D-Glyceraldehyde 3-phosphate + Pyruvate (R05605)
  2-Dehydro-3-deoxy-6-phospho-D-galactonate <=> Pyruvate + D-Glyceraldehyde 3-phosphate (R01064)
  2-Dehydro-3-deoxy-D-galactonate <=> Pyruvate + D-Glyceraldehyde (R10616)
  2-Dehydro-3-deoxy-D-gluconate <=> D-Glyceraldehyde + Pyruvate (R08570)

[Substrates]
  2-dehydro-3-deoxy-6-phospho-D-gluconate; 2-dehydro-3-deoxy-6-phospho-D-galactonate

[Products]
  pyruvate; D-glyceraldehyde 3-phosphate

[Pathways]
  Pentose phosphate pathway (map00030)
  Galactose metabolism (map00052)
  Metabolic pathways (map01100)
  Microbial metabolism in diverse environments (map01120)

[Comment]
  In the archaeon Sulfolobus solfataricus the enzyme is involved in glucose and galactose catabolism via the branched variant of the Entner-Doudoroff pathway. It utilizes 2-dehydro-3-deoxy-6-phosphate-D-gluconate and 2-dehydro-3-deoxy-6-phosphate-D-galactonate with similar catalytic efficiency. In vitro the enzyme can also catalyse the cleavage of the non-phosphorylated forms 2-dehydro-3-deoxy-D-gluconate and 2-dehydro-3-deoxy-D-galactonate with much lower catalytic efficiency. cf. EC 4.1.2.21, 2-dehydro-3-deoxy-6-phosphogalactonate aldolase, and EC 4.1.2.14, 2-dehydro-3-deoxy-phosphogluconate aldolase.

[Orthologs]
  2-dehydro-3-deoxy-phosphogluconate/2-dehydro-3-deoxy-6-phosphogalactonate aldolase (kdgA, K28887)
  2-dehydro-3-deoxy-phosphogluconate/2-dehydro-3-deoxy-6-phosphogalactonate aldolase (kdpgA, K11395)

[History]
  EC 4.1.2.55 created 2014

[References]
  Buchanan CL et al. An extremely thermostable aldolase from Sulfolobus solfataricus with specificity for non-phosphorylated substrates. Biochem J 343 Pt 3:563-70 (1999) PMID:10527934
  Lamble HJ et al. Promiscuity in the part-phosphorylative Entner-Doudoroff pathway of the archaeon Sulfolobus solfataricus. FEBS Lett 579:6865-9 (2005) PMID:16330030
  Wolterink-van Loo S et al. Biochemical and structural exploration of the catalytic capacity of Sulfolobus KDG aldolases. Biochem J 403:421-30 (2007) PMID:17176250
